RNF144B (ring finger protein 144B)
Homo sapiens, UbiBrowser, known E3 ligase substrates

E3 family: RING

Substrates (4):
- LCMT2 (leucine carboxyl methyltransferase 2): PMID 12853982
- BAX (BCL2 associated X, apoptosis regulator): PMID 22199232
- CDKN1A (cyclin dependent kinase inhibitor 1A): Together with a recent report showing that p53RFP is involved in ubiquitination and degradation of p21, a p53 downstream protein promoting growth arrest and antagonizing apoptosis, our findings suggest that p53RFP is involved in switching a cell from p53-mediated growth arrest to apoptosis; PMID 16427630
- NPM1 (nucleophosmin 1): PMID 20864535
